dipeptidyl-peptidase II
EC 3.4.14.2
Class: Hydrolases > Acting on peptide bonds (peptidases) > Dipeptidyl-peptidases and tripeptidyl-peptidases
Also called: dipeptidyl aminopeptidase II; dipeptidyl arylamidase II; carboxytripeptidase; dipeptidyl peptidase II; DAP II; dipeptidyl(amino)peptidase II; dipeptidylarylamidase

[Reaction]
- Release of an N-terminal dipeptide, Xaa-Yaa!, preferentially when Yaa is Ala or Pro. Substrates are oligopeptides, preferentially tripeptides

[Comment]
- A lysosomal serine-type peptidase in family S28 (Pro-X carboxypeptidase family); maximally active at acidic pH

[Orthologs]
- dipeptidyl-peptidase II (DPP7, K01276): human DPP7

[History]
- EC 3.4.14.2 created 1978

[References]
- McDonald JK et al. Purification of  dipeptidyl aminopeptidase II (dipeptidyl arylamidase II) of the anterior pituitary gland. Peptidase and dipeptide esterase activities. J Biol Chem 243:4143-50 (1968) PMID:4969969
- McDonald JK and Schwabe C. Intracellular exopeptidases. In: Barrett AJ (ed). Proteinases in Mammalian Cells and Tissues. Amsterdam: North-Holland Publishing Co.; 1977. p. 311-391.
